Organism: Bacillus cereus (strain AH187)

Member: Coproheme decarboxylase, gene chdC (BCAH187_A5567), UniProt B7HYE9, EC 1.3.98.5
  Fe-coproporphyrin III + 2 H2O2 + 2 H(+) => heme b + 2 CO2 + 4 H2O [RHEA:56516]
  Fe-coproporphyrin III + H2O2 + H(+) => harderoheme III + CO2 + 2 H2O [RHEA:57940]
  harderoheme III + H2O2 + H(+) => heme b + CO2 + 2 H2O [RHEA:57944]
  Cofactors: Fe-coproporphyrin III
  Evidence for the pathway: by sequence model

Pathway: protoheme biosynthesis (porphyrin-containing compound metabolism) in Bacillus cereus (strain AH187).
